CPD-19944 (cpd36670) in ModelSEED biochemistry

formula C7H8O7PR, charge -2; SMILES *CC(=O)[C@@H]1C(=O)OC[C@H]1COP(=O)([O-])[O-]

Synonyms: [(3S,4R)-5-oxo-4-alkanoyloxolan-3-yl]methyl phosphate; [(3S,4R)-5-oxo-4-alkanoyltetrahydrofuran-3-yl]methyl phosphate; a [(3S,4R)-4-alkanoyl-5-oxooxolan-3-yl]methyl phosphate

MetaCyc CPD-19944; ChEBI 138621

Consumed in:
- NADP + CPD-19944 <=> NADPH + H+ + CPD-19943 (rxn43947)
- H2O + CPD-19944 <=> Phosphate + A-factor-type-lactones (rxn45171)